# NADH dehydrogenase (ubiquinone) 1 alpha subcomplex subunit 8
KEGG ortholog K03952
Symbol: NDUFA8

Pathways
* Oxidative phosphorylation (map00190)
* Metabolic pathways (map01100)
* Thermogenesis (map04714)
* Retrograde endocannabinoid signaling (map04723)
* Non-alcoholic fatty liver disease (map04932)
* Alzheimer disease (map05010)
* Parkinson disease (map05012)
* Amyotrophic lateral sclerosis (map05014)
* Huntington disease (map05016)
* Prion disease (map05020)
* Pathways of neurodegeneration - multiple diseases (map05022)
* Chemical carcinogenesis - reactive oxygen species (map05208)
* Diabetic cardiomyopathy (map05415)

Modules
* NADH dehydrogenase (ubiquinone) 1 alpha subcomplex (M00146)

Diseases
* Mitochondrial complex I deficiency (H00473)

Genes in model organisms
* Homo sapiens (human): NDUFA8
* Mus musculus (house mouse): Ndufa8
* Drosophila melanogaster (fruit fly): ND-19
* Caenorhabditis elegans (nematode): ndua-8
* Arabidopsis thaliana (thale cress): AT3G06310, AT5G18800
* Rattus norvegicus (rat): Ndufa8
* Danio rerio (zebrafish): ndufa8
* Oryza sativa japonica (Japanese rice): 4332532

Cross-references
* TC: 3.D.1.6

References
* Triepels R et al. The nuclear-encoded human NADH:ubiquinone oxidoreductase NDUFA8 subunit: cDNA cloning, chromosomal localization, tissue distribution, and mutation detection in complex-I-deficient patients. Hum Genet 103:557-63 (1998) PMID:9860297
